Relations of Homo sapiens PGM1 in Recon X, through Pathway Commons
The pairs below are inferred automatically from reactions and complexes. Any citations are for those, not for the pair itself.

PGM1 catalyses a step that follows the step catalysed by ACO1 [PMID 4829444, 7061426, 7150652, 8717435, 16906315]; ACO2 [PMID 4829444, 7061426, 7150652, 8717435, 16906315]; ACSL1 [PMID 4829444, 7061426, 7150652, 8717435, 16906315]; ACSL3 [PMID 4829444, 7061426, 7150652, 8717435, 16906315]; ACSL4 [PMID 4829444, 7061426, 7150652, 8717435, 16906315]; ACSL5 [PMID 4829444, 7061426, 7150652, 8717435, 16906315]; ENPP1 [PMID 4829444]; ENPP2 [PMID 4829444]; G6PD [PMID 4829444]; GPI [PMID 2241164, 4829444, 7902568, 7989588, 8530082, 11371164 and 4 more]; HK1 [PMID 1637300, 1871135, 2533352, 4829444, 7150652, 7902568 and 9 more]; HK2 [PMID 1871135, 2177945, 2533352, 4829444, 7150652, 7902568 and 10 more]; HK3 [PMID 1871135, 2533352, 4829444, 7150652, 7902568, 8325892 and 9 more]; HKDC1 [PMID 1871135, 2533352, 4829444, 7150652, 7902568, 8325892 and 8 more]; NUDT5 [PMID 4829444, 10567213, 10722730, 12717453]; PNP [PMID 6087295, 9030766, 9305963, 14704851, 14706628]; PRPS1; PRPS2; PYGB [PMID 2533352, 3346228, 4829444]; PYGL [PMID 2533352, 3346228, 4829444, 9536091]; PYGM [PMID 2533352, 3346228, 3466902, 4829444]; RBKS; RPIA; SLC27A2 [PMID 4829444, 7061426, 7150652, 8717435, 16906315]; TKT.
PGM1 catalyses a step that follows the step catalysed by TKTL2; UGP2 [PMID 4829444, 9119383]; UPP2 [PMID 7488099, 11278417, 12084455, 12849978].
PGM1 catalyses a step that precedes the step catalysed by G6PD [PMID 2533352, 4382012, 4829444, 8119488, 13575411]; GPI [PMID 2241164, 4829444, 8530082, 19064002]; ISYNA1 [PMID 2533352, 4829444, 12941308, 15024000]; PNP [PMID 6087295, 9030766, 9305963, 14704851, 14706628]; PRPS1; PRPS2; RPIA; TKT; TKTL2; UGP2 [PMID 2533352, 4829444, 5348606, 5427280, 7902568, 8631325 and 1 more]; UPP2 [PMID 7488099, 11278417, 12084455, 12849978].
PGM1 controls consumption of D-glucopyranose 6-phosphate(2-) [PMID 4829444]; alpha-D-glucose 1-phosphate(2-) [PMID 2533352, 4829444]; alpha-D-ribofuranose 5-phosphate; alpha-D-ribose 1-phosphate(2-).
PGM1 controls production of D-glucopyranose 6-phosphate(2-) [PMID 4829444]; alpha-D-glucose 1-phosphate(2-) [PMID 2533352, 4829444]; alpha-D-ribofuranose 5-phosphate; alpha-D-ribose 1-phosphate(2-).